A compound

[Properties]
Formula: C20H32O3
Exact mass: 320.2351
Mol weight: 320.47

This compound is 17-Methylandrost-5-ene-3beta,11beta,17beta-triol.
KEGG compound C15041

[Cross-references]
PubChem: 17396038
ChEBI: 79561
NIKKAJI: J2.791.764J
